Main signaling pathways leading to IFN–I induction
Type I interferons in bacterial diseases: myeloid cells at the crossroads of protection and pathology. Irina Lyadova, et al. Front Immunol. 2026 Jan 27;16(NA). PMC12886446, F1

Schematic representation of the main signaling pathways leading to IFN–I induction. Pathogen–associated molecular patterns (PAMPs) trigger IFN–I production through various pattern recognition receptors (PRRs). The cytosolic RNA sensors RIG–I and MDA5 sense short dsRNA with 5’–triphosphate and long dsRNA, respectively. Upon RNA binding, RIG–I and MDA5 interact with the adaptor protein MAVS, located on the outer mitochondrial membrane. Activated MAVS recruits TRAF3, which in turn recruits and activates TBK1 and IKKε. TBK1 and IKKε phosphorylate IRF3 and IRF7 (in most cells, except pDCs, IRF7 must first be transcribed, a process induced by IFN–I). Phosphorylated IRF3 and IRF7 form homodimers, translocate to the nucleus and bind to the promoters of IFN–I genes to initiate transcription. MAVS also recruits TRAF2 and TRAF6, which stimulate: (i) the canonical IKK complex (IKKα, IKKβ, and NEMO/IKKγ) leading to the activation of NF–κB, and (ii) MAPKs leading to the activation of AP–1. NF–κB and AP–1 induce transcription of pro–inflammatory cytokines and enhance IFN–I transcription (which mainly depends on IRF3 and IRF7). At the scheme, only the main TRAF3–dependent pathway is illustrated. cGAS, the main cytosolic DNA sensor, recognizes dsDNA and catalyzes the synthesis of cyclic GMP–AMP (cGAMP). cGAMP binds to the adaptor protein STING, an ER transmembrane protein. STING translocates to the Goldgi compartment, where it oligomerizes and recruits TBK1. TBK1 phosphorylates STING. Phosphorylated STING recruits IRF3, which is phosphorylated by TBK1. STING can also recruit TRAF6, leading to activation of NF–κB and AP–1 (not depicted in the scheme). The endosomal RNA sensor TLR3 recognizes long dsRNA, binding induces TLR3 dimerization, which results in the recruitment of the adaptor protein TRIF. TRIF recruits TRAF3, which activates the TBK1/IKKε–IRF3/IRF7 pathway. TRIF can also recruit RIP1 and TRAF6, which leads to the activation of NF–κB and AP–1. The endosomal receptors TLR7 and TLR8 recognize ssRNA, and TLR9 recognizes unmethylated CpG DNA. Upon binding their ligands, these TLRs recruit MyD88 via their TIR domains. MyD88 oligomerizes and recruits IRAK4, which phosphorylates IRAK1 and IRAK2, forming the Myddosome complex. Activated IRAK1/2 recruit TRAF6, which together with other proteins recruits TAK1. TAK1 activates the IKK complex, resulting in: (i) NF–κB activation and nuclear translocation, and (ii) MAPK activation (p38, ERK, JNK), which activates AP–1. The MyD88➔IRAK4➔IRAK1 pathway also recruits and activates IRF7, particularly in plasmocytoid DCs. The membrane receptors TLR2 and TLR4 recognize cell wall components of gram–positive and gram–negative bacteria, respectively. Ligand binding results in the activation of NF–kB and AP–1 via MyD88–IRAK signaling cascade. TLR4 can be endocytosed and directed to endosomes, where it recruits TRAM and TRIF, leading to the sequential activation of TRAF3, TBK1/IKKε, IRF3 and IRF7, as described above. TRIF can also activate NF–κB and AP–1 via RIP1–TRAF6 pathway. NLRs are cytosolic sensors of PAMPs/DAMPs. Upon recognizing their ligands, muramyl dipeptide and γ–D–glutamyl–meso–diaminopimelic acid, NLRs self–oligomerize and recruit RIPK2, which subsequently recruits TAK1 and the IKK complex leading to the activation of NF–kB. RIPK2 also recruits TRAF3, which activates the TBK1➔IRF3/IRF7 cascade. In some cell types, such as DCs and macrophages, NLRs may also trigger IRF3 through interactions with MAVS or TRAF3. More detailed information on IFN–I–inducing signaling pathways can be found in comprehensive reviews (23–28). AP–1, Activating protein–1; cGAS, Cyclic GMP–AMP synthase; iE–DAP, γ–D–glutamyl–meso–diaminopimelic acid; IKK, I Kappa B Kinase; IRAK, Interleukin–1 receptor associated kinase; IRF3, Interferon Regulatory Factor 3; IRF7, Interferon Regulatory Factor 7; LPS, Lipopolysaccharide; TLR, toll–like receptor; LTA, lipoteichoic acid; MAPKs, Mitogen–activated protein kinase; MAVS, Mitochondrial antiviral–signaling protein; MDA–5, Melanoma Differentiation–Associated protein 5; MDP, muramyl dipeptide; MyD88, Myeloid differentiation primary response 88; NF–kB, Nuclear factor kappa–light–chain–enhancer of activated B cells; NLRs, nucleotide oligomerization domain receptors; PAMP, pathogen–associated molecular patterns; PGN, peptidoglycan; PRRs, pattern recognition receptors; RIG–1, retinoic acid–inducible gene 1; RIP1, serine/threonine kinase receptor–interacting protein 1; RIPK2, Receptor–interacting serine/threonine–protein kinase 2; STING, Stimulator of interferon genes; TAK1, TGFβ activated kinase 1; TBK–1, TANK–binding kinase 1; TIRAP, toll–interleukin 1 receptor (TIR) domain containing adaptor protein; TRAF3, TNF receptor–associated factor 3; TRAF6, TNF receptor–associated factor 6; TRAM, TRIF–related adaptor molecule; TRIF, TIR (Toll/interleukin–1 receptor) domain–containing adaptor protein

Candidate Homo sapiens genes, from OCR of the figure and alias matching: CGAS, TLR3, IFI16, MAVS, TRAF6, TRAF2, TRAF3, TLR4, NOD1, NOD2, TIRAP, MYD88, RIPK2, IRAK4, IRAK2, IRAK1, TBK1, IRF3, IRF7
